Cyclic AMP-dependent transcription factor ATF-4 (gene ATF4, UniProt Q3ZCH6, BMDBP01993)

Organism: Bos taurus
Type: enzyme
General function: Involved in protein dimerization activity
Specific function: Transcriptional activator. Binds the cAMP response element (CRE) (consensus: 5'-GTGACGT[AC][AG]-3'), a sequence present in many viral and cellular promoters. Cooperates with FOXO1 in osteoblasts to regulate glucose homeostasis through suppression of beta-cell production and decrease in insulin production. Regulates the induction of DDIT3/CHOP and asparagine synthetase (ASNS) in response to endoplasmic reticulum (ER) stress. In concert with DDIT3/CHOP, activates the transcription of TRIB3 and promotes ER stress-induced neuronal apoptosis by regulating the transcriptional induction of BBC3/PUMA. Activates transcription of SIRT4. Regulates the circadian expression of the core clock component PER2 and the serotonin transporter SLC6A4. Binds in a circadian time-dependent manner to the cAMP response elements (CRE) in the SLC6A4 and PER2 promoters and periodically activates the transcription of these genes. During ER stress response, activates the transcription of NLRP1, possibly in concert with other factors.

Pathways:
GnRH Signaling Pathway (SMP0120925)

Associated metabolites:
Cyclic AMP; L-Leucine